A KEGG ortholog group

## Functional classification
  KEGG Orthology (KO) > Brite Hierarchies > Protein families: metabolism > Cytochrome P450
  Cytochrome P450 > Cytochrome P450, bacteria type > CYP130 family

This ortholog is cytochrome P450 family 130.
KEGG ortholog K21119
Symbol: CYP130

## Genes in model organisms
  Mycobacterium tuberculosis H37Rv: cyp130

## Cross-references
  COG: COG2124

## References
  Podust LM et al. Interaction of Mycobacterium tuberculosis CYP130 with heterocyclic arylamines. J Biol Chem 284:25211-9 (2009) doi:10.1074/jbc.M109.017632
